Reaction: Periplasmic O antigen group O:47 polysaccharide with a short chain length (15 repeat units) (MNXM1092350) + 4 undecaprenyl diphosphate (MNXM1364680) = 5 Periplasmic O antigen group O:47 repeat unit on undecaprenyl diphosphate carrier (MNXM1094368)
Not balanced or not checked.
Compounds:
- Periplasmic O antigen group O:47 polysaccharide with a short chain length (15 repeat units) (MNXM1092350; biggM:OA47_ST)
- undecaprenyl diphosphate (MNXM1364680; chebi:53042), C55H92O7P2, charge 0, SMILES CC(C)=CCCC(C)=CCCC(C)=CCCC(C)=CCCC(C)=CCCC(C)=CCCC(C)=CCCC(C)=CCCC(C)=CCCC(C)=CCCC(C)=CCOP(=O)(O)OP(=O)(O)O
- Periplasmic O antigen group O:47 repeat unit on undecaprenyl diphosphate carrier (MNXM1094368; biggM:udcdpglcnac_a1_3_fucnam_a1_3_gal_O_6_ribt)

The same reaction in each source database:
- BiGG: 4 Undecaprenyl diphosphate + Periplasmic O antigen group O:47 polysaccharide with a short chain length (15 repeat units) = 5 Periplasmic O antigen group O:47 repeat unit on undecaprenyl diphosphate carrier

Names: O-antigen group O:47 polymerase yielding a short O antigen length (15 repeat units)

Source identifiers: BiGG OA47PST
MetaNetX MNXR159979
